Organism: Methylocella silvestris (strain DSM 15510 / CIP 108128 / LMG 27833 / NCIMB 13906 / BL2)

Sub-pathway: CoA from (R)-pantothenate
Step 4 of 5: Phosphopantetheine adenylyltransferase, gene coaD (Msil_3551), UniProt B8EIU8, EC 2.7.7.3
  (R)-4'-phosphopantetheine + ATP + H(+) = 3'-dephospho-CoA + diphosphate [RHEA:19801]
  Cofactors: Mg(2+)
  Location: Cytoplasm
  Function: Reversibly transfers an adenylyl group from ATP to 4'-phosphopantetheine, yielding dephospho-CoA (dPCoA) and pyrophosphate.
  Evidence for the pathway: by sequence model

Pathway: coenzyme A biosynthesis (cofactor biosynthesis) in Methylocella silvestris (strain DSM 15510 / CIP 108128 / LMG 27833 / NCIMB 13906 / BL2).
